Diverse cellular functions of arrestin scaffolds
The Diverse Roles of Arrestin Scaffolds in G Protein–Coupled Receptor Signaling. Yuri K. Peterson, et al. Pharmacol Rev. 2017 Jul;69(3):256-297. PMC5482185, F5

Diverse cellular functions of arrestin scaffolds. By associating with different cargos in different subcellular locations, visual/β-arrestins regulate multiple signaling networks. In quiescent cells, free cytosolic and microtubule-bound arrestins dampen basal pathway activity by sequestering signaling pathway intermediates away from their site of activation/action. Free arrestins can buffer cytosolic Ca2+–CaM concentration, suppress NFκB signaling by sequestering IκB kinases, and tonically inhibit β-catenin signaling by promoting GSK3β-dependent β-catenin phosphorylation and degradation. They also keep proapoptotic JNK kinases away from their nuclear substrates, whereas, in the case of β-arrestin2, they promote activation of cytosolic JNK. Microtubule-bound arrestins sequester inactive ERK1/2 away from the plasma membrane, dampening basal pathway activity, while directing Mdm2 toward cytoskeletal substrates. In some settings, this has the effect of increasing proapoptotic p53 signaling by preventing p53 ubiquitination and degradation. Microtubule-bound arrestins also regulate cell adhesion by binding to regulators of focal adhesions such as Src, ERK1/2, and JNK. Once recruited to plasma membrane-bound GPCRs, arrestins promote GPCR desensitization, support clathrin-dependent endocytosis, and accelerate second-messenger degradation by recruiting cAMP phosphodiesterases and diacylglycerol kinase. At the membrane they also stimulate cell proliferation by promoting Src-dependent transactivation of EGF receptor tyrosine kinases (RTKs) and promote cell survival by activating AKT. Through their interactions with numerous regulators of actin cytoskeletal dynamics, arrestin stimulate membrane ruffling, cell migration, and chemotaxis. Several β-arrestin cargos, e.g., ERK1/2, continue to signal from endosomal GPCR–arrestin signalsome complexes, where they regulate aspects of GPCR trafficking and recycling and preferentially phosphorylate cytosolic ERK substrates, leading to increased protein translation. β-Arrestins also stimulate canonical Wnt signaling by engaging Dsh and inhibiting GSK3β to stabilize β-catenin, and promote hedgehog signaling by internalizing and targeting smoothened to primary cilia. Within the nucleus, β-arrestin1 interacts with a number of transcription factors to either increase or tonically inhibit transcription.

Candidate Homo sapiens genes, from OCR of the figure and alias matching: MDM2, CTNNB1, NES, BCL2
